crotonyl-CoA/ethylmalonyl-CoA/hydroxybutyryl-CoA cycle (engineered)

Organisms with evidence: Clostridium kluyveri, Escherichia coli, Homo sapiens, Methylorubrum extorquens, Nitrosopumilus maritimus, Rhodobacter capsulatus, Cereibacter sphaeroides, Arabidopsis thaliana
Source: PlantCyc 17.0

Identifier: PWY-7854
Pathway class: CO2 Fixation
Linked pathways: (S)-malate -> Biosynthesis/TCA cycle; CO2 -> CO2 fixation
Expected taxonomic range: Eukaryota; Bacteria; Archaea
References: PMID 27856910

Summary:
The application of natural CO2-fixing pathways for converting CO2 into value-added multicarbon products has been limited in chemistry and biotechnology due to several limitations. Firstly, natural CO2 fixation has developed to generate biomass and not a dedicated product. Secondly, CO2-fixing enzymes and pathways are notoriously inefficient. For example, EC 4.1.1.39, ribulose-bisphosphate carboxylase (RubisCO), which is responsible for carbon fixation in the Calvin-Benson-Bassham cycle, is a slow catalyst that has a strong side reaction with oxygen, resulting in photorespiration, a process that leads to a loss of up to 30% of the light energy that is absorbed by the photosystem. The synthetic pathway described here, which includes enzymes from eight different organisms (the mammal Homo sapiens, the plant Arabidopsis thaliana, the bacteria Clostridium kluyveri, Escherichia coli, Methylobacterium extorquens, Rhodobacter capsulatus, and Rhodobacter sphaeroides, and the archaeon Nitrosopumilus maritimus) aims to provide an alternative to natural pathways [PMID 27856910]. The pathway converts CO2 into the organic molecule (S)-malate at a rate of 5 nmoles per minute per milligram protein. Two CO2 molecules are fixed per cycle by an enoyl-CoA carboxylase that can act on two different intermediates (crotonyl-CoA and acryloyl-CoA). Two of the enzymes, (2S)-methylsuccinyl-CoA oxidase and propanoyl-CoA oxidase, have been engineered to modify their natural properties. Operation of the pathway in vitro requires a few accessory enzyme that are not shown in the pathway diagram, including EC 1.11.1.6, catalase, EC 4.1.3.24, malyl-CoA lyase, EC 6.2.1.9, malate—CoA ligase, EC 1.2.1.2, formate dehydrogenase and EC 2.7.4.1, polyphosphate kinase [PMID 27856910].

Reaction steps:
1. propanoyl-CoA + dioxygen => acryloyl-CoA + hydrogen peroxide (EC 1.3.3.6; RXN-15977)
   enzyme: propanoyl-CoA oxidase [Arabidopsis thaliana], encoded by AT3G51840; evidence: PMID 15743450, 27856910. Note: Arabidopsis thaliana has six acyl-CoA oxidase (ACX) genes. In vitro enzyme assays have determined substrate specificities for ACX1 (long chain), ACX2 (very-long chain), ACX3 (medium chain) and ACX4 (short chain). In vivo studies of enzyme activities using each ACX mutants confirmed in vitro results. The product of the ACX4 gene was shown to oxidize propanoyl-CoA and 4-hydroxybutanoyl-CoA with similar efficiency.
   enzyme: propanoyl-CoA oxidase [Arabidopsis thaliana], gene not recorded; evidence: PMID 15743450, 27856910. Note: The ACX4 gene of Arabidopsis thaliana col encodes a short-chain acyl-CoA oxidase. The enzyme has similar activities with propanoyl-CoA and 4-hydroxybutanoyl-CoA. The enzyme was recruited to participate in the synthetic carbon dioxide fixation pathway named CETCH cycle as a propanoyl-CoA oxidase. However, since 4-hydroxybutanoyl-CoA is also an intermediate in the cycle, the second activity was undesired. In order to solve this problem, the gene was modified to generate a T134L mutation. The mutation lowered the activity of the enzyme with 4-hydroxybutanoyl-CoA by two orders of magnitude, while the reaction with propanoyl-CoA was only affected by a factor of ten. The engineered enzyme was named Pco (for propanoyl-CoA oxidase).
2. acryloyl-CoA + CO2 + NADPH => (R)-methylmalonyl-CoA + NADP+ (EC 1.3.1.85; RXN-18384)
   no enzyme is linked to this step in the database
3. (R)-methylmalonyl-CoA <=> succinyl-CoA (EC 5.4.99.2; METHYLMALONYL-COA-MUT-RXN)
   no enzyme is linked to this step in the database
4. succinyl-CoA + NADPH + H+ <=> succinate semialdehyde + NADP+ + coenzyme A (EC 1.2.1.76; RXN-8891)
   no enzyme is linked to this step in the database
5. H+ + NADPH + succinate semialdehyde => NADP+ + 4-hydroxybutanoate (EC 1.1.1; RXN-11002)
   enzyme: γ-hydroxybutyrate dehydrogenase [Arabidopsis thaliana], encoded by AtGHBDH; evidence: PMID 12882961. Note: The protein sequence contains a NADP-binding domain. The product of the enzyme, GHB, accumulates in Arabidopsis plants to high level under oxygen deficiency. Whilst the enzyme is not regulated at the transcriptional level, suggests the activity is either regulated by the supply of succinate semialdehyde, or the redox balance.
6. 4-hydroxybutanoate + ATP + coenzyme A => 4-hydroxybutanoyl-CoA + ADP + phosphate (EC 6.2.1.56; RXN-18387)
   no enzyme is linked to this step in the database
7. 4-hydroxybutanoyl-CoA => crotonyl-CoA + H2O (EC 4.2.1.120; RXN-8890)
   no enzyme is linked to this step in the database
8. crotonyl-CoA + CO2 + NADPH => (2S)-ethylmalonyl-CoA + NADP+ (EC 1.3.1.85; RXN-8957)
   no enzyme is linked to this step in the database
9. (2S)-ethylmalonyl-CoA => (2R)-ethylmalonyl-CoA (EC 5.1.99.1; RXN-16391)
   no enzyme is linked to this step in the database
10. (2R)-ethylmalonyl-CoA => (2S)-methylsuccinyl-CoA (EC 5.4.99.63; RXN-8958)
   no enzyme is linked to this step in the database
11. (2S)-methylsuccinyl-CoA + dioxygen => 2-methylfumaryl-CoA + hydrogen peroxide (EC 1.3.3.M3; RXN-18381)
   no enzyme is linked to this step in the database
12. 2-methylfumaryl-CoA + H2O <=> (2R,3S)-β-methylmalyl-CoA (EC 4.2.1.148; RXN-8960)
   no enzyme is linked to this step in the database
13. (2R,3S)-β-methylmalyl-CoA <=> glyoxylate + propanoyl-CoA (EC 4.1.3.24; RXN-8961)
   no enzyme is linked to this step in the database
14. acetyl-CoA + H2O + glyoxylate => H+ + (S)-malate + coenzyme A (EC 2.3.3.9; MALSYN-RXN)
   enzyme: malate synthase [Arabidopsis thaliana], encoded by MLS (AT5G03860); evidence: PMID 15272001. Note: Arabidopsis thaliana mutants defective in this gene were shown to lack malate synthase activity. It was shown that, in the mutants, compared to the levels incorporated in wild type, 60% of 14C from radiolabeled acetate was incorporated into sugars and twice as much 14CO2 was released.

Genes (3): AT3G51840, AtGHBDH, MLS
